Automatic matches of the figure's words to Homo sapiens gene names (unchecked): APC, GSK3B, CTNNB1

Caption: Mechanism of AIRE in alleviating cerebral ischemia–reperfusion injury through activation of the Wnt/β-catenin pathway
Paper: Metabolomic and transcriptomic analyses revealed potential mechanisms of Anchusa italica Retz. in alleviating cerebral ischemia–reperfusion injury via Wnt/β-catenin pathway modulation. Wenta Tan, et al. Nat Prod Bioprospect. 2025 Dec;15(1). PMC11711721, F7
Pathway figure: Metabolomic and transcriptomic analyses revealed potential mechanisms of Anchusa italica Retz. in alleviating cerebral ischemia–reperfusion injury via Wnt/Beta-catenin pathway modulation
